A biochemical reaction

## Equation
S-Ribosyl-L-homocysteine <=> (S)-4,5-Dihydroxypentane-2,3-dione + L-Homocysteine

## Compounds
* L-Homocysteine (C00155, C4H9NO2S)
* S-Ribosyl-L-homocysteine (C03539, C9H17NO6S)
* (S)-4,5-Dihydroxypentane-2,3-dione (C11838, C5H8O4)

## Substrate-product pairs
* L-Homocysteine / S-Ribosyl-L-homocysteine (RC00069)
* S-Ribosyl-L-homocysteine / (S)-4,5-Dihydroxypentane-2,3-dione (RC01929)

## Pathways
* Cysteine and methionine metabolism (map00270)
* Metabolic pathways (map01100)
* Biosynthesis of amino acids (map01230)

## Modules
* Cysteine biosynthesis, methionine => cysteine (M00609)

Name of this reaction: S-(5-deoxy-D-ribos-5-yl)-L-homocysteine homocysteine-lyase [(4S)-4,5-dihydroxypentan-2,3-dione-forming]
KEGG reaction R01291

## Enzymes
* S-ribosylhomocysteine lyase (EC 4.4.1.21)

## Orthologs
* S-ribosylhomocysteine lyase (luxS, K07173): E. coli luxS

## Cross-references
* RHEA: 17756
